Alanine, aspartate and glutamate metabolism in Saccharomyces cerevisiae S288C
Subsystem of Smallbone2013 - Yeast metabolic model with linlog rate law (BioModels BIOMD0000000471), a genome-scale metabolic model of Saccharomyces cerevisiae S288C. It holds 10 reactions.
The model assigns no subsystems; reactions are grouped by the KEGG pathway of their KEGG reaction, so a group may be only a fragment of its pathway.

- 2 ATP + bicarbonate + L-glutamine ⇌ 2 ADP + carbamoyl phosphate + L-glutamate + phosphate in the cell. carbamoyl-phosphate synthase (glutamine-hydrolysing), no gene assigned.
- carbamoyl phosphate + L-aspartate ⇌ N-carbamoyl-L-aspartate + phosphate in the cell. aspartate carbamoyltransferase, no gene assigned.
- ATP + L-aspartate + L-glutamine ⇌ AMP + diphosphate + L-asparagine + L-glutamate in the cell. asparagine synthase (glutamine-hydrolysing), no gene assigned.
- L-glutamate + oxaloacetate ⇌ 2-oxoglutarate + L-aspartate in the cell. aspartate transaminase, no gene assigned.
- L-glutamate + pyruvate ⇌ 2-oxoglutarate + L-alanine in the cell. L-alanine transaminase, no gene assigned.
- GTP + IMP + L-aspartate ⇌ adenylo-succinate + GDP + phosphate in the cell. adenylosuccinate synthase, no gene assigned.
- adenylo-succinate ⇌ AMP + fumarate in the cell. adenylosuccinate lyase, no gene assigned.
- (N(omega)-L-arginino)succinic acid ⇌ fumarate + L-arginine in the cell. argininosuccinate lyase, no gene assigned.
- ATP + L-aspartate + L-citrulline ⇌ (N(omega)-L-arginino)succinic acid + AMP + diphosphate in the cell. argininosuccinate synthase, no gene assigned.
- L-glutamine + PRPP ⇌ 5-phosphoribosylamine + diphosphate + L-glutamate in the cell. phosphoribosylpyrophosphate amidotransferase, no gene assigned.